Organism: Homo sapiens

Regulation collected from pathway and interaction resources:
- AR (Androgen receptor) regulates transcription of [this gene product] [HTRIdb; PMID 20610535]
- Binding partners, no direction known: TUBA1A [BioGRID, HINT; PMID 24614595, 27291054]

Intercellular roles and location: intracellular

Target: MAP7D3
Identifier: Q8IWC1
Protein name: MAP7 domain-containing protein 3